Reaction: acetyl-CoA + 4-cis-undecenoyl-CoA = 6-cis, 3-oxo-tridecenoyl-CoA + CoA
Mass and charge balanced.
Compounds:
- acetyl-CoA (MNXM1104266; chebi:57288), C23H34N7O17P3S, charge -4, SMILES CC(=O)SCCNC(=O)CCNC(=O)[C@H](O)C(C)(C)COP(=O)([O-])OP(=O)([O-])OC[C@H]1O[C@@H](N2C=NC3=C2N=CN=C3N)[C@H](O)[C@@H]1OP(=O)([O-])[O-]
- 4-cis-undecenoyl-CoA (MNXM147823; metacycM:CPD-15668), C32H50N7O17P3S, charge -4, SMILES CCCCCC/C=C\CCC(=O)SCCNC(=O)CCNC(=O)[C@H](O)C(C)(C)COP(=O)([O-])OP(=O)([O-])OC[C@H]1O[C@@H](N2C=NC3=C2N=CN=C3N)[C@H](O)[C@@H]1OP(=O)([O-])[O-]
- 6-cis, 3-oxo-tridecenoyl-CoA (MNXM147860; metacycM:CPD-15667), C34H52N7O18P3S, charge -4, SMILES CCCCCC/C=C\CCC(=O)CC(=O)SCCNC(=O)CCNC(=O)[C@H](O)C(C)(C)COP(=O)([O-])OP(=O)([O-])OC[C@H]1O[C@@H](N2C=NC3=C2N=CN=C3N)[C@H](O)[C@@H]1OP(=O)([O-])[O-]
- CoA (MNXM727276; chebi:57287), C21H32N7O16P3S, charge -4, SMILES CC(C)(COP(=O)([O-])OP(=O)([O-])OC[C@H]1O[C@@H](N2C=NC3=C2N=CN=C3N)[C@H](O)[C@@H]1OP(=O)([O-])[O-])[C@@H](O)C(=O)NCCC(=O)NCCS

The same reaction in each source database:
- MetaCyc: 4-cis-undecenoyl-CoA + acetyl-CoA <= 6-cis, 3-oxo-tridecenoyl-CoA + coenzyme A
- ModelSEED: Acetyl-CoA + 4-cis-undecenoyl-CoA = CoA + 6-cis, 3-oxo-tridecenoyl-CoA

Names: acetyl-CoA C-acyltransferase
EC numbers: 2.3.1.16 (acetyl-CoA C-acyltransferase)
Source identifiers: MetaCyc RXN-14774, ModelSEED rxn40881
MetaNetX MNXR118912
